Relations of Homo sapiens B3GALNT1 in Comparative Toxicogenomics Database, through Pathway Commons
This database curates links between chemicals and genes. Its gene-to-gene pairs are inferred by rule, often only because both genes are linked to the same chemical, so the cited papers may not show a direct effect.

B3GALNT1 has its expression controlled by NOG [PMID 27188386]; PIK3CA [PMID 20453058].
B3GALNT1 has its state changed by ABCB1 [PMID 25728017, 28903495]; ALAD [PMID 16341691, 19515364, 20510440, 28903495, 30025905, 30081045]; ALDH2 [PMID 28212632, 28903495]; BACH1 [PMID 28903495, 36096218]; GCLM [PMID 25728017, 28903495]; GSTT1 [PMID 25728017, 28903495]; HECTD4 [PMID 28212632, 28903495]; MT2A [PMID 22005883, 28903495]; MYL2 [PMID 28212632, 28903495]; SLC11A2 [PMID 25483413, 28903495]; SLC4A7 [PMID 17687451, 28903495]; STIM1 [PMID 24953315, 28903495]; TRPC1 [PMID 24953315, 28903495]; VDR [PMID 19515364, 20692022, 23433214, 28903495].
B3GALNT1 is affected by 17beta-estradiol [PMID 19484750, 31614463]; 2-methylcholine [PMID 21179406]; 5-aza-2'-deoxycytidine [PMID 17145863]; Enterolactone [PMID 19167446]; S-(1,2-dichlorovinyl)-L-cysteine [PMID 35811015]; acrolein [PMID 32699268]; aflatoxin M1 [PMID 30928695]; all-trans-retinoic acid [PMID 21934132]; alpha-pinene [PMID 32699268]; aristolochic acid A [PMID 33212167]; belinostat [PMID 27188386]; benzo[a]pyrene [PMID 27901495, 32234424]; bis(2-ethylhexyl) phthalate [PMID 31163220]; cadmium atom [PMID 35301059, 37325564]; coumestrol [PMID 19167446]; cyclosporin A [PMID 27989131]; dorsomorphin [PMID 27188386]; doxorubicin [PMID 29803840]; entinostat [PMID 26272509, 27188386]; lead(0) [PMID 28903495]; lipopolysaccharide [PMID 35811015]; methylmercury chloride [PMID 28001369]; ozone [PMID 32699268]; phenylmercury acetate [PMID 26272509, 27188386]; potassium chromate [PMID 22714537].
B3GALNT1 is affected by trichostatin A [PMID 24935251, 26272509, 27188386]; valproic acid [PMID 23179753, 25192806, 25979313, 27188386, 28001369, 29154799]; volatile organic compound [PMID 32699268]; vorinostat [PMID 27188386].